Arachidonic acid metabolism (pathway)

ModelSEED model template for Gram-positive bacteria, version 7. Each reaction is followed by the functional roles that bring it into a model.

2 O2 + Arachidonate => PGG2 (rxn01163; conditional)
O2 + Arachidonate => 15(S)-HPETE (rxn01164; conditional)
2 GSH + 15(S)-HPETE <=> H2O + Oxidized glutathione + 15(S)-HETE (rxn04841; conditional)
NAD + 15(S)-HETE <=> NADH + H+ + 15-OxoETE (rxn03112; conditional)
NADP + 15(S)-HETE <=> NADPH + H+ + 15-OxoETE (rxn03113; conditional)
O2 + Arachidonate => 8(R)-HPETE (rxn01165; conditional)
O2 + Arachidonate => 5(S)-HPETE (rxn01166; conditional)
5(S)-HPETE <=> H2O + LTA4 (rxn02193; conditional)
H2O + LTA4 <=> Leukotriene B4 (rxn02192; conditional)
NADPH + O2 + H+ + Leukotriene B4 => H2O + NADP + 20-OH-LTB4 (rxn02726; conditional)
O2 + Arachidonate => 12(S)-HPETE (rxn01167; conditional)
12(S)-HPETE <=> Hepoxilin A3 (rxn04845; conditional)
Prostaglandin H2 <=> Dinoprostone (rxn01622; conditional)
Dinoprostone <=> H2O + PGA2 (rxn01882; gapfilling)
PGA2 <=> PGC2 (rxn03428; gapfilling)
PGB2 <=> PGC2 (rxn03429; gapfilling)
Prostaglandin H2 <=> Prostaglandin D2 (rxn01623; conditional)
Prostaglandin D2 <=> H2O + PGJ2 (rxn02019; gapfilling)
PGJ2 <=> delta-12-PGJ2 (rxn03430; gapfilling)
delta-12-PGJ2 <=> H2O + 15-Deoxy-PGJ2 (rxn04870; gapfilling)
Prostaglandin H2 <=> PGI2 (rxn01624; conditional)
Prostaglandin H2 <=> Thromboxane A2 (rxn01625; conditional)
H2O + Thromboxane A2 <=> Thromboxane B2 (rxn02734; gapfilling)
NADP + PGF2a <=> NADPH + H+ + Dinoprostone (rxn01881; conditional)
NAD + PGF2a <=> NADH + H+ + 15-Keto-PGF2a (rxn01941; conditional)
H2O + PGI2 <=> 6-Keto-PGF1a (rxn02514; gapfilling)
H2O + LTD4 <=> Glycine + LTE4 (rxn03427; conditional)
NADPH + O2 + H+ + LTE4 => H2O + NADP + 20-OH-LTE4 (rxn02967; conditional)
H2O + 5,6-Epoxytetraene <=> LXA4 (rxn04838; conditional)
H2O + 5,6-Epoxytetraene <=> LXB4 (rxn04839; conditional)
O2 + Arachidonate => 12(R)-HPETE (rxn04844; gapfilling)
NADPH + O2 + H+ + Arachidonate => H2O + NADP + 20-HETE (rxn04847; conditional)
NADPH + O2 + H+ + Arachidonate => H2O + NADP + 19(S)-HETE (rxn04852; conditional)
O2 + Arachidonate => 11(R)-HPETE (rxn04853; gapfilling)
NADPH + O2 + H+ + Arachidonate => H2O + NADP + 14,15-EET (rxn04854; conditional)
H2O + 14,15-EET <=> 14,15-DHET (rxn04911; conditional)
O2 + Arachidonate => 9(S)-HPETE (rxn04855; gapfilling)
NADPH + O2 + H+ + Arachidonate => H2O + NADP + 11,12-EET (rxn04856; conditional)
H2O + 11,12-EET <=> 11,12-DHET (rxn04912; conditional)
NADPH + O2 + H+ + Arachidonate => H2O + NADP + 8,9-EET (rxn04857; conditional)
H2O + 8,9-EET <=> 8,9-DHET (rxn04913; conditional)
NADPH + O2 + H+ + Arachidonate => H2O + NADP + 5,6-EET (rxn04858; conditional)
H2O + 5,6-EET <=> 5,6-DHET (rxn04914; conditional)
O2 + Arachidonate => 8(S)-HPETE (rxn04859; gapfilling)
NADPH + O2 + H+ + Arachidonate => H2O + NADP + 16(R)-HETE (rxn04860; conditional)
NADP + 11-epi-PGF2a <=> NADPH + H+ + Prostaglandin D2 (rxn11966; conditional)
GSH + LTA4 <=> Leukotriene C4 (rxn02194; conditional)
L-Glutamate + LTE4 <=> H2O + LTF4 (rxn03523; conditional)
2 GSH + 5(S)-HPETE <=> H2O + Oxidized glutathione + 5-HETE (rxn04840; conditional)
H2O + Hepoxilin B3 <=> Trioxilin B3 (rxn04843; conditional)
12(S)-HPETE <=> Hepoxilin B3 (rxn04846; conditional)
15(S)-HPETE <=> 15H-11,12-EETA (rxn04848; conditional)
H2O + 15H-11,12-EETA <=> 11,12,15-THETA (rxn04850; conditional)
15(S)-HPETE <=> 11H-14,15-EETA (rxn04849; conditional)
H2O + 11H-14,15-EETA <=> 11,14,15-THETA (rxn04851; conditional)